Organism: Homo sapiens
Source: TCDB, family

Members (7):
- CD247, CD3E, PDPN, PTPN2, PTPRC, PTPRN2, TYROBP

Category: Signaling Adaptor Protein KARAP/DAP12/TYROBP (SAP)